Phosphatidylcholines
Salmo salar, Comparative Toxicogenomics Database, MeSH D010713

Effects on cell and tissue processes:
- [chlorpyrifos-methyl affects phosphatidylcholine metabolic process] which results in increased abundance of Phosphatidylcholines, in Hepatocytes, Cells, Cultured (PMID 32373476)
- [[chlorpyrifos-methyl co-treated with pirimiphos methyl co-treated with nonylphenol] affects phosphatidylcholine metabolic process] which results in decreased abundance of Phosphatidylcholines, in Hepatocytes, Cells, Cultured (PMID 32373476)
- [nonylphenol affects phosphatidylcholine metabolic process] which results in increased abundance of Phosphatidylcholines, in Hepatocytes, Cells, Cultured (PMID 32373476)
- [pirimiphos methyl affects phosphatidylcholine metabolic process] which results in decreased abundance of Phosphatidylcholines, in Hepatocytes, Cells, Cultured (PMID 32373476)
